Organism: Homo sapiens
Source: CORUM
Cell line: Lung adenocarcinoma cells (LADC)
Purification: coimmunoprecipitation
Reference: PMID 28751441

Subunits (3):
- CTNNB1 (catenin beta 1): Catenin beta-1
- DDX5 (DEAD-box helicase 5): Probable ATP-dependent RNA helicase DDX5
- HDGF (heparin binding growth factor): Hepatoma-derived growth factor

Complex: CTNNB1-DDX5-HDGF complex
miR-296-3p-PRKCA-FAK-Ras-c-Myc feedback loop modulated by HDGF/DDX5/beta-catenin complex attenuates cell growth, metastasis, and chemoresistance in LADC (PMID:28751441)
Synonyms: HDGF-DDX5-beta-catenin complex
Functions: regulation of cell growth; regulation of response to drug
Disease: OMIM:211980 Lung cancer (PMID:28751441)
